Nlrp1b: innate immunity interactions
Curated in InnateDB. Organism: Mus musculus.

Casp1 interacts with Nlrp1b (physical association). anti tag coimmunoprecipitation, kidney cell line, PMID 19124602